# CREB5 (cAMP responsive element binding protein 5)

Organism: Homo sapiens
Source: TRRUST v2
Content: regulatory links found by sentence-based text mining and checked by hand

Activated targets (5):
- MX1 (MX dynamin like GTPase 1): PMID 21132541
- ATP6V0E1 (ATPase H+ transporting V0 subunit e1): PMID 21132541
- TGFBR3 (transforming growth factor beta receptor 3): PMID 21132541
- CFB (complement factor B): PMID 21132541
- MAPKAPK3 (MAPK activated protein kinase 3): PMID 21132541

Repressed targets (6):
- LY96 (lymphocyte antigen 96): PMID 21132541
- RASGRP3 (RAS guanyl releasing protein 3): PMID 21132541
- RDX (radixin): PMID 21132541
- TNFRSF11B (TNF receptor superfamily member 11b): PMID 21132541
- STAT1 (signal transducer and activator of transcription 1): PMID 21132541
- LGALS3BP (galectin 3 binding protein): PMID 21132541

Targets reported both ways (1):
- DGKG (diacylglycerol kinase gamma): PMID 21132541
